Organism: Symbiobacterium thermophilum (strain DSM 24528 / JCM 14929 / IAM 14863 / T)

Sub-pathway: UDP from UMP (UMPK route)
Step 1 of 1: Uridylate kinase, gene pyrH (STH1493), UniProt Q67PB5, EC 2.7.4.22
  UMP + ATP = UDP + ADP [RHEA:24400]
  Regulation: Allosterically activated by GTP. Inhibited by UTP.
  Location: Cytoplasm
  Evidence for the pathway: by sequence model

Sub-pathway: CTP from UDP
Step 2 of 2: CTP synthase, gene pyrG (STH40), UniProt Q67TG8, EC 6.3.4.2
  UTP + L-glutamine + ATP + H2O = CTP + L-glutamate + ADP + phosphate + 2 H(+) [RHEA:26426]
  L-glutamine + H2O = L-glutamate + NH4(+) [RHEA:15889]
  UTP + NH4(+) + ATP = CTP + ADP + phosphate + 2 H(+) [RHEA:16597]
  Regulation: Allosterically activated by GTP, when glutamine is the substrate; GTP has no effect on the reaction when ammonia is the substrate. The allosteric effector GTP functions by stabilizing the protein conformation that binds the tetrahedral intermediate(s) formed during glutamine hydrolysis. Inhibited by the product CTP, via allosteric rather than competitive inhibition.
  Function: Catalyzes the ATP-dependent amination of UTP to CTP with either L-glutamine or ammonia as the source of nitrogen. Regulates intracellular CTP levels through interactions with the four ribonucleotide triphosphates.
  Evidence for the pathway: by sequence model

Pathway: CTP biosynthesis via de novo pathway (pyrimidine metabolism) in Symbiobacterium thermophilum (strain DSM 24528 / JCM 14929 / IAM 14863 / T).
